NikR regulon
Pseudomonas putida KT2440, RegPrecise 3

Biological process: Nickel homeostasis
Effector: Nickel ion, (Ni2+)
Regulator family: NikR
Regulator locus tag: PP3341
Regulog: NikR - Pseudomonadaceae
Regulator type: Transcription factor
Regulation mode: repressor
Size: 6 genes in 2 operons
Method: comparative genomics reconstruction; positions are relative to the first gene's start codon

Regulated operons:
Operon NikR
  Site: GTATGAT-(14)-ATCTTAC at -41 (score 7.4)
  NikR (PP3341): Nickel responsive regulator NikR, CopG family
Operon nikA-nikB-nikC-nikD-nikE
  Site: GTAAGAT-(14)-ATCATAC at -74 (score 7.4)
  nikA (PP3342): Nickel ABC transporter, periplasmic nickel-binding protein NikA (TC 3.A.1.5.3)
  nikB (PP3343): Nickel transport system permease protein NikB (TC 3.A.1.5.3)
  nikC (PP3344): Nickel transport system permease protein NikC (TC 3.A.1.5.3)
  nikD (PP3345): Nickel transport ATP-binding protein NikD (TC 3.A.1.5.3)
  nikE (PP3346): Nickel transport ATP-binding protein NikE (TC 3.A.1.5.3)
